MNXR154446: 1-acylglycerol-3-phosphateO-acyl transferase 1(C18:1,C20:4)

Reaction: Lysophosphatidic acid(plasmodium,C18:1) + (5Z,8Z,11Z,14Z)-eicosatetraenoyl-CoA = Phosphatidic acid(plasmodium,C18:1,C20:4) + CoA
Not balanced or not checked.

The same reaction in each source database:
- BiGG AGPAT1_18_1_20_5 (1-acylglycerol-3-phosphateO-acyl transferase 1(C18:1,C20:4)): Coenzyme A + Phosphatidic acid(plasmodium,C18:1,C20:4) = C20:4-CoA + Lysophosphatidic acid(plasmodium,C18:1)
